MNXR164987: [histone H3]-trimethyl-L-lysine(36) demethylase

Reaction: a [histone H3] N6-methyl-L-lysine-36 + 2 formaldehyde + 2 CO2 + 2 succinate = a [histone H3] N6,N6,N6-trimethyl-L-lysine-36 + 2 2-oxoglutarate + 2 O2
Mass and charge balanced.
EC numbers: 1.14.11.69 ([histone H3]-trimethyl-L-lysine(36) demethylase)

The same reaction in each source database:
- MetaCyc RXN-20643: a [histone H3] N6,N6,N6-trimethyl-L-lysine-36 + 2 2-oxoglutarate + 2 dioxygen => a [histone H3] N6-methyl-L-lysine-36 + 2 formaldehyde + 2 succinate + 2 CO2
